Relations of Homo sapiens SEC13 in Comparative Toxicogenomics Database, through Pathway Commons
Pathway Commons computed the links between genes from records about chemicals. Many just mean that two genes share a chemical or a treatment in the cited papers.

SEC13 has its state changed by AQP7 [PMID 11972053, 32406909]; AQP9 [PMID 11972053, 19341753, 32406909]; AS3MT [PMID 28537708, 32406909]; CTSL [PMID 23968587, 32406909]; GSTO1 [PMID 16930657, 32406909]; PNP [PMID 12928150, 19248796, 32406909]; SLCO1B1 [PMID 16479312, 32406909].
SEC13 is affected by (+)-catechin [PMID 24763279]; 2,2',4,4'-Tetrabromodiphenyl ether [PMID 31675489]; 2,4,6-tribromophenol [PMID 31675489]; Bisphenol B [PMID 34186270]; FR900359 [PMID 37730182]; Glucose [PMID 22314686]; Selenium [PMID 19244175]; Vitamin E [PMID 19244175]; Zinc deficiency [PMID 22171008]; acetylsalicylic acid [PMID 15928584]; arsenite(3-) [PMID 32406909]; beauvericin [PMID 29203277]; benzo[a]pyrene [PMID 27901495]; bisphenol A [PMID 30903817, 31675489, 37567409]; caffeine [PMID 11793227]; cobalt dichloride [PMID 16622835]; copper(II) sulfate [PMID 19549813]; cyclosporin A [PMID 20106945, 25562108]; doxorubicin [PMID 29803840]; isobutanol [PMID 29432896]; ivermectin [PMID 32959892]; paracetamol [PMID 11793227, 22230336]; perfluorooctanoic acid [PMID 26879310]; quartz [PMID 27917503]; silicon dioxide [PMID 27917503].
SEC13 is affected by sodium arsenite [PMID 29301061, 30528433]; thapsigargin [PMID 22378314]; thioacetamide [PMID 11793227]; tunicamycin [PMID 22378314, 29453283]; valproic acid [PMID 29154799].
SEC13 is in a complex with G3BP1.